Mnx1 (MGI:MGI:109160)
Organism: Mus musculus
Type: Gene Ontology causal activity model

Annotated activities:
- Mnx1 acts causally upstream of or within dorsal/ventral neural tube patterning (occurs in neural tube) [PMID 18590716]
- Mnx1 acts causally upstream of or within neuron differentiation (occurs in diaphragm; results in acquisition of features of motor neuron) [PMID 11395002]
- Mnx1 acts causally upstream of or within cell morphogenesis involved in neuron differentiation [PMID 10482234]
- Mnx1 acts causally upstream of or within spinal cord motor neuron cell fate specification [PMID 10482234]
- Mnx1 acts causally upstream of or within motor neuron axon guidance (occurs in motor neuron) [PMID 10482234]
- Mnx1 acts causally upstream of or within endocrine pancreas development (results in development of pancreas) [PMID 10471501]
- Mnx1 acts causally upstream of or within nerve development (results in development of phrenic nerve) [PMID 11395002]
- Mnx1 acts causally upstream of or within pancreas development (results in development of pancreas primordium) [PMID 10471501]
- Mnx1 acts causally upstream of or within post-embryonic development [PMID 10482234]
- Mnx1 acts causally upstream of or within neuron migration [PMID 10482234]
- Mnx1 acts causally upstream of or within diaphragm development [PMID 10482234]
- Mnx1 acts causally upstream of or within neuron projection morphogenesis [PMID 10482234]
- Mnx1 acts causally upstream of or within central nervous system neuron differentiation [PMID 10482234]
- Mnx1 acts causally upstream of or within respiratory system development [PMID 10482234]
Other statements:
- Mnx1 (located in nucleus (part of motor neuron; part of spinal component of peripheral nervous system)) [PMID 17042795]
- Mnx1 (located in nucleus) [PMID 23610558]